# MYSM1
Organism: Homo sapiens
Identifier: Q5VVJ2
Protein name: Deubiquitinase MYSM1

Regulation collected from pathway and interaction resources:
ATM (Serine-protein kinase ATM) acts on MYSM1 [SPIKE; PMID 17525332]
STAT6 (Signal transducer and activator of transcription 6) regulates transcription of MYSM1 [PAZAR; PMID 21828071]
Binding partners, no direction known: H2AC20 [HINT, InnateDB; PMID 17707232, 21245042]

Intercellular roles and location: intracellular